Pathway figure: Glimepiride Compared to Liraglutide Increases Plasma Levels of miR-206, miR-182-5p, and miR-766-3p in Type 2 Diabetes Mellitus: A Randomized Controlled Trial
Paper: Glimepiride Compared to Liraglutide Increases Plasma Levels of miR-206, miR-182-5p, and miR-766-3p in Type 2 Diabetes Mellitus: A Randomized Controlled Trial. Nikolai N. Scherbak, et al. Diabetes Metab J. 2023 Sep;47(5). PMC10555542, F4
Possible Homo sapiens genes, matched automatically to the figure's text: SESN2, AHR, INSIG2, PIGR, BAX, KLF15, USP15, UPRT, SNAP23, EP300, PTEN, RHOJ, PHIP, BCL2, PIK3CA, GRB2, GCNT1, RAB10, FOXD1, PLCB4, SNAP25, HMGCR, CRK, NCOA3, VEGFA, ESR1, PTPRA, VAMP2, KRAS, EDN1, CCND1, COL4A3

Caption: The three microRNAs (miRNAs) differentially expressed with glimepiride treatment; miR-206, miR-182-5p, and miR-766-3p, and their mRNA-associated targets with a focus on targets belonging to (A) the gene ontologies/WikiPathways “Cellular response to insulin stimulus” (GO:0032869), “Response to insulin” (GO:0032868), “Insulin signalling” (WP481), and “Insulin receptor signalling pathway” (GO:0008286), and (B) targets belonging to the Kyoto Encyclopedia of Genes and Genomes (KEGG) pathway “advanced glycation endproduct/receptor for advanced glycation end product (AGE-RAGE) signalling pathway in diabetic complications” (hsa04933). Node color of miRNAs reflect their fold change and edges reflects miRTarBase prediction towards gene products (grey nodes)
